DTTP biosynthesis in Cryptococcus deneoformans (strain JEC21 / ATCC MYA-565) (Cryptococcus neoformans var. neoformans serotype D)

Class: Pyrimidine metabolism

Member: Thymidylate synthase, gene TMP1 (CNJ01230), UniProt P0CS12, EC 2.1.1.45
  dUMP + (6R)-5,10-methylene-5,6,7,8-tetrahydrofolate = 7,8-dihydrofolate + dTMP [RHEA:12104]
